Pathway figure: Oncogenic and antiapoptotic functions of KSHV
Paper: Distinct Roles of Kaposi's Sarcoma-Associated Herpesvirus-Encoded Viral Interferon Regulatory Factors in Inflammatory Response and Cancer. Petra Baresova, et al. J Virol. 2013 Sep;87(17):9398-9410. PMC3754142, F3
Possible Homo sapiens genes, matched automatically to the figure's text: SMAD2, BID, BAX, MDM2, ATM, SKP2, CDK4

Caption: Schematic illustration of oncogenic and antiapoptotic functions of KSHV. Virus infection and DNA damage activate p53 and proapoptotic signaling. Viral IRFs effectively inhibit p53-mediated transcription and protein stability and function. vIRFs also regulate the proapoptotic pathway via inhibition of effector proteins, including GRIM19, 14-3-3, and FOXO3a, as well as Bim and Bid function. In addition, vIRF-3 activates c-Myc- and HIF-1α-mediated transcription. Other cellular pathways regulated by vIRFs include TGF-β, Notch, and CD95 signaling. Ub, ubiquitin.
